Pathway: peptidoglycan biosynthesis
Organism: Natranaerobius thermophilus (strain ATCC BAA-1301 / DSM 18059 / JW/NM-WN-LF)

Class: Cell wall biogenesis

Member: D-alanine--D-alanine ligase, gene ddl (Nther_0011), UniProt B2A2Z6, EC 6.3.2.4
  2 D-alanine + ATP = D-alanyl-D-alanine + ADP + phosphate + H(+) [RHEA:11224]
  Cofactors: Mg(2+), Mn(2+)
  Location: Cytoplasm
  Evidence for the pathway: by sequence model
Member: UDP-N-acetylmuramoylalanine--D-glutamate ligase, gene murD (Nther_1302), UniProt B2A2H0, EC 6.3.2.9
  UDP-N-acetyl-alpha-D-muramoyl-L-alanine + D-glutamate + ATP = UDP-N-acetyl-alpha-D-muramoyl-L-alanyl-D-glutamate + ADP + phosphate + H(+) [RHEA:16429]
  Location: Cytoplasm
  Function: Cell wall formation. Catalyzes the addition of glutamate to the nucleotide precursor UDP-N-acetylmuramoyl-L-alanine (UMA).
  Evidence for the pathway: by sequence model
Member: UDP-N-acetylglucosamine--N-acetylmuramyl-(pentapeptide) pyrophosphoryl-undecaprenol N-acetylglucosamine transferase, gene murG (Nther_1304), UniProt B2A2H2, EC 2.4.1.227
  di-trans,octa-cis-undecaprenyl diphospho-N-acetyl-alpha-D-muramoyl-L-alanyl-D-glutamyl-meso-2,6-diaminopimeloyl-D-alanyl-D-alanine + UDP-N-acetyl-alpha-D-glucosamine = di-trans,octa-cis-undecaprenyl diphospho-[N-acetyl-alpha-D-glucosaminyl-(1->4)]-N-acetyl-alpha-D-muramoyl-L-alanyl-D-glutamyl-meso-2,6-diaminopimeloyl-D-alanyl-D-alanine + UDP + H(+) [RHEA:31227]
  Location: Cell membrane; Peripheral membrane protein; Cytoplasmic side
  Function: Cell wall formation. Catalyzes the transfer of a GlcNAc subunit on undecaprenyl-pyrophosphoryl-MurNAc-pentapeptide (lipid intermediate I) to form undecaprenyl-pyrophosphoryl-MurNAc-(pentapeptide)GlcNAc (lipid intermediate II).
  Evidence for the pathway: by sequence model
